chryseoviridin biosynthetic gene cluster from Chryseobacterium gregarium  DSM 19109 (MIBiG BGC0003071)

Organism: Chryseobacterium gregarium  DSM 19109 (NCBI taxon 1121287)
Biosynthetic class: ribosomal, RiPP (RiPP type Graspetide; The "core sequence" mentioned is the predicted core peptide based on the presence of a Gly-Gly leader cleavage site.; precursor peptide cdnA3, core GVSTSLKDVVTSPLGDTLTLKTLDNGTTPAADTPVT, LKYPSDSDEGGFDPGFPPGLDPEIHP)
Locus: AUMU01000002.1, positions 308433-313504. Evidence linking the locus to the compound: In vitro expression [doi:10.1021/jacs.1c02316]
Annotation: completeness unknown, quality medium, entry retired (validation failed).

Compounds
chryseoviridin: class Macrocyclic; moieties multiple Thr/Ser-to-Asp macrocycles  (macrolactones); bioactivity: inhibitor at 70.0 nanomolar; structure evidence: MS/MS [doi:10.1021/jacs.1c02316]

Annotated genes
WP_027385888.1: hypothetical protein
WP_027385889.1: Pyridoxal phosphate biosynthesis protein PdxJ
WP_027385890.1: alpha/beta fold hydrolase
cdnA1 (WP_027385891.1): precursor
cdnA2 (WP_027385892.1): precursor
cdnA3 (WP_027385893.1): precursor
cdnA4 (WP_027385894.1): precursor
cdnB (WP_228372217.1): MvdC/MvdD family ATP-grasp protein
cdnC (WP_027385896.1): MvdC/MvdD family ATP-grasp protein
cdnA3: precursor

Enzyme order: cdnA3/cdnC => chryseoviridin [doi:10.1021/jacs.1c02316]

References: doi:10.1021/jacs.1c02316